RHEA:39375: (3R)-hydroxy-(15Z,18Z,21Z,24Z)-triacontatetraenoyl-CoA = (2E,15Z,18Z,21Z,24Z)-triacontapentaenoyl-CoA + H2O

Participants:
- (3R)-hydroxy-(15Z,18Z,21Z,24Z)-triacontatetraenoyl-CoA [(3R,15Z,18Z,21Z,24Z)-3-hydroxytriacontatetraenoyl-CoA(4−)]: CHEBI:76430; formula C51H82N7O18P3S, charge -4; SMILES CCCCC/C=C\C/C=C\C/C=C\C/C=C\CCCCCCCCCCC[C@@H](O)CC(=O)SCCNC(=O)CCNC(=O)[C@H](O)C(C)(C)COP(=O)([O-])OP(=O)([O-])OC[C@H]1O[C@@H](n2cnc3c(N)ncnc32)[C@H](O)[C@@H]1OP(=O)([O-])[O-]
- (2E,15Z,18Z,21Z,24Z)-triacontapentaenoyl-CoA [(2E,15Z,18Z,21Z,24Z)-triacontapentaenoyl-CoA(4−)]: CHEBI:76431; formula C51H80N7O17P3S, charge -4; SMILES CCCCC/C=C\C/C=C\C/C=C\C/C=C\CCCCCCCCCCC/C=C/C(=O)SCCNC(=O)CCNC(=O)[C@H](O)C(C)(C)COP(=O)([O-])OP(=O)([O-])OC[C@H]1O[C@@H](n2cnc3c(N)ncnc32)[C@H](O)[C@@H]1OP(=O)([O-])[O-]
- H2O [water]: CHEBI:15377; formula H2O, charge 0; SMILES O
Reaction SMILES (left to right): CCCCC/C=C\C/C=C\C/C=C\C/C=C\CCCCCCCCCCC[C@@H](O)CC(=O)SCCNC(=O)CCNC(=O)[C@H](O)C(C)(C)COP(=O)([O-])OP(=O)([O-])OC[C@H]1O[C@@H](N2C=NC3=C2N=CN=C3N)[C@H](O)[C@@H]1OP(=O)([O-])[O-]>>CCCCC/C=C\C/C=C\C/C=C\C/C=C\CCCCCCCCCCC/C=C/C(=O)SCCNC(=O)CCNC(=O)[C@H](O)C(C)(C)COP(=O)([O-])OP(=O)([O-])OC[C@H]1O[C@@H](N2C=NC3=C2N=CN=C3N)[C@H](O)[C@@H]1OP(=O)([O-])[O-].[H]O[H]
Status: approved, chemically balanced.
Gene Ontology function: GO:0080023 (2E)-enoyl-CoA hydratase activity
Specific form of: a (3R)-3-hydroxyacyl-CoA = a (2E)-enoyl-CoA + H2O (RHEA:26526)

Literature: PMID:18554506
